Target: IL-17F

Ligands:
1. Approved drug: bimekizumab (antibody, binding, selective; human)
2. sonelokimab (antibody, binding, selective; pKd 11.9; human)